A pathway in Gadus morhua.

How the pathway is wired:
- Linoleoyl-CoA is converted to Acetyl-CoA
- Linoleoyl-CoA is converted to cis,cis-3,6-Dodecadienoyl-CoA (catalysed by (HADHB, ENSGMOG00000012568 (LOC115542990), hadhab))
- cis,cis-3,6-Dodecadienoyl-CoA is converted to trans,cis-Lauro-2,6-dienoyl-CoA (catalysed by eci1)
- trans,cis-Lauro-2,6-dienoyl-CoA is converted to Acetyl-CoA
- trans,cis-Lauro-2,6-dienoyl-CoA is converted to 4-cis-Decenoyl-CoA (catalysed by (hadhab, ENSGMOG00000012568 (LOC115542990), HADHB))
- 4-cis-Decenoyl-CoA is converted to 2-trans-4-cis-decadienoyl-CoA (catalysed by ACADM)
- 2-trans-4-cis-decadienoyl-CoA is converted to 3-trans-decenoyl-CoA (catalysed by decr1)
- 3-trans-decenoyl-CoA is converted to Trans-Dec-2-enoyl-CoA (catalysed by eci1)
- Trans-Dec-2-enoyl-CoA is converted to (S)-3-Hydroxydecanoyl-CoA (catalysed by echs1)
- (S)-3-Hydroxydecanoyl-CoA is converted to 3-oxooctanoyl-CoA (catalysed by HADH)
- 3-oxooctanoyl-CoA is converted to Acetyl-CoA (catalysed by (HADHB, hadhab))
- 3-oxooctanoyl-CoA is converted to Octanoyl-CoA (catalysed by (HADHB, hadhab))
- Acetyl-CoA leads to [TCA cycle] (dashed line)
- Octanoyl-CoA leads to Trans-Oct-2-enoyl-CoA (catalysed by ACADM)
- Trans-Oct-2-enoyl-CoA leads to (S)-3-Hydroxyoctanoyl-CoA (catalysed by echs1)
- (S)-3-Hydroxyoctanoyl-CoA leads to 3-Oxo-octanoyl-CoA (catalysed by HADH)
- 3-Oxo-octanoyl-CoA leads to Acetyl-CoA (catalysed by (HADHB, hadhab))
- 3-Oxo-octanoyl-CoA leads to Hexanoyl-CoA (catalysed by (HADHB, hadhab))
- Hexanoyl-CoA leads to Trans-Hex-2-enoyl-CoA (catalysed by acads)
- Trans-Hex-2-enoyl-CoA leads to (S)-Hydroxyhexanoyl-CoA (catalysed by echs1)
- (S)-Hydroxyhexanoyl-CoA leads to 3-Oxohexanoyl-CoA (catalysed by HADH)
- 3-Oxohexanoyl-CoA leads to Butanoyl-CoA (catalysed by (HADHB, hadhab))
- 3-Oxohexanoyl-CoA leads to Acetyl-CoA (catalysed by (HADHB, hadhab))
- Butanoyl-CoA leads to Crotonyl-CoA (catalysed by acads)
- Crotonyl-CoA leads to (S)-3-Hydroxybutanoyl-CoA (catalysed by echs1)
- (S)-3-Hydroxybutanoyl-CoA leads to Acetoacetyl-CoA (catalysed by HADH)
- Acetoacetyl-CoA leads to Acetyl-CoA (catalysed by (HADHB, hadhab, acat1))
- Triacylglycerol is converted to Fatty Acid (catalysed by lplb (LOC115548870))
- Triacylglycerol is converted to Glycerol (catalysed by lplb (LOC115548870))
- Fatty Acid is converted to Acyl-CoA (catalysed by (acsl5, ENSGMOG00000002057 (acss2), ENSGMOG00000009456 (LOC115541075), acsl2, ACSL4 (acsl4a), acsl3b))
- Acyl-CoA is converted to Palmitoyl-CoA (catalysed by (cpt2, slc25a20, CRAT (crata), cpt1ab, cpt1b, chkb))
- Palmitoyl-CoA is converted to (E)-hexadec-2-enoyl-coenzyme A (catalysed by acadvl)
- (E)-hexadec-2-enoyl-coenzyme A is converted to (S)-3-Hydroxyhexadecanoyl-CoA (catalysed by (HADHB, hadhab))
- (S)-3-Hydroxyhexadecanoyl-CoA is converted to 3-Oxopalmitoyl-CoA (catalysed by (HADHB, hadhab))
- 3-Oxopalmitoyl-CoA is converted to Myristoyl-CoA (catalysed by (hadhab, HADHB))
- 3-Oxopalmitoyl-CoA is converted to Acetyl-CoA (catalysed by (hadhab, HADHB))
- Myristoyl-CoA is converted to (2E)-Tetradecenoyl-CoA (catalysed by ENSGMOG00000012568 (LOC115542990))
- (2E)-Tetradecenoyl-CoA is converted to (S)-3-Hydroxytetradecanoyl-CoA (catalysed by (HADHB, hadhab))
- (S)-3-Hydroxytetradecanoyl-CoA is converted to 3-oxotetradecanoyl-CoA (catalysed by (hadhab, HADHB))
- 3-oxotetradecanoyl-CoA is converted to Lauroyl-CoA (catalysed by (HADHB, hadhab))
- 3-oxotetradecanoyl-CoA is converted to Acetyl-CoA (catalysed by (HADHB, hadhab))
- Lauroyl-CoA is converted to 2-trans-dodecenoyl-CoA (catalysed by ENSGMOG00000012568 (LOC115542990))
- 2-trans-dodecenoyl-CoA is converted to (S)-3-hydroxydodecanoyl-coenzyme A (catalysed by echs1)
- (S)-3-hydroxydodecanoyl-coenzyme A is converted to 3-Oxododexanoyl-CoA (catalysed by HADH)
- 3-Oxododexanoyl-CoA is converted to Acetyl-CoA (catalysed by (HADHB, hadhab))
- 3-Oxododexanoyl-CoA is converted to Decanoyl-CoA (catalysed by (HADHB, hadhab))
- Decanoyl-CoA is converted to Trans-Dec-2-enoyl-CoA (catalysed by ACADM)
- Glycerol is converted to L-Glycerol-3-Phosphate (catalysed by gk (LOC115546845))
- L-Glycerol-3-Phosphate is converted to Dihydroxyacetone Phosphate (catalysed by gpd2)
- Dihydroxyacetone Phosphate is converted to Glyceraldehyde-3-Phosphate (catalysed by tpi1b)
- Glyceraldehyde-3-Phosphate leads to [TCA cycle] (dashed line)
- Glutarate leads to Glutaryl-CoA (catalysed by dldh)
- Glutaryl-CoA leads to Crotonyl-CoA (catalysed by gcdhb)

Also drawn, without a connecting line: Lipases (pnpla2, LIPC (lipca), lipeb, LIPF)

Members (33): hadhab, acadm, hadhb, pnpla2, cpt2, acads, eci1, echs1, gcdhb, hadh, acadvl, gpd2, acsl5, dld, acss2, tpi1b, LOC115546845, LOC115541075, decr1, lipca, slc25a20, LOC115542990, crata, lipeb, acsl2, cpt1ab, cpt1b, acsl4a, LIPF, chkb, acat1, acsl3b, LOC115548870

Compounds: Crotonyl-CoA (CHEBI:36926), trans,cis-Lauro-2,6-dienoyl-CoA (CHEBI:28387), 3-oxooctanoyl-CoA (CHEBI:62619), 3-Oxododexanoyl-CoA (PubChem-compound 11966169), (S)-Hydroxyhexanoyl-CoA (CHEBI:28276), Fatty Acid (CHEBI:35366), 4-cis-Decenoyl-CoA (HMDB02145), Octanoyl-CoA (HMDB01070), (S)-3-hydroxydodecanoyl-coenzyme A (CHEBI:27668), (2E)-Tetradecenoyl-CoA (HMDB03946), Glutarate (PubChem-compound 743), (E)-hexadec-2-enoyl-coenzyme A (CHEBI:28935), 3-oxotetradecanoyl-CoA (CHEBI:62543), Trans-Oct-2-enoyl-CoA (CHEBI:27537), Myristoyl-CoA (CHEBI:15532), (S)-3-Hydroxytetradecanoyl-CoA (CHEBI:27466), Acetyl-CoA (CAS 72-89-9), Glutaryl-CoA (CHEBI:15524), Glyceraldehyde-3-Phosphate (CAS 591-57-1), 2-trans-dodecenoyl-CoA (CHEBI:15471), Glycerol (CAS 56-81-5), cis,cis-3,6-Dodecadienoyl-CoA (CHEBI:28002), Trans-Dec-2-enoyl-CoA (CHEBI:10723), 3-Oxo-octanoyl-CoA (CHEBI:28264), 3-Oxohexanoyl-CoA (CHEBI:27648), 2-trans-4-cis-decadienoyl-CoA (CHEBI:29119), Butanoyl-CoA (CHEBI:15517), Decanoyl-CoA (CHEBI:28493), Linoleoyl-CoA (CAS 40757-80-0), 3-Oxopalmitoyl-CoA (CHEBI:15491), Dihydroxyacetone Phosphate (CAS 57-04-5), Trans-Hex-2-enoyl-CoA (CHEBI:28706), (S)-3-Hydroxyhexadecanoyl-CoA (CHEBI:27402), (S)-3-Hydroxybutanoyl-CoA (CHEBI:15453), Lauroyl-CoA (CAS 6244-92-4), Hexanoyl-CoA (CHEBI:27540), L-Glycerol-3-Phosphate (CHEBI:15978), Acyl-CoA (CHEBI:17984), (S)-3-Hydroxydecanoyl-CoA (CHEBI:28325), (S)-3-Hydroxyoctanoyl-CoA (CHEBI:28632), Palmitoyl-CoA (CHEBI:15525), Acetoacetyl-CoA (CAS 1420-36-6), 3-trans-decenoyl-CoA (CHEBI:29126), Triacylglycerol (CHEBI:17855)

This is the pathway: Fatty acid beta-oxidation
Gadus morhua pathway, WikiPathways WP5640
This pathway was inferred from Homo sapiens pathway Hs_Fatty_acid_beta-oxidation_WP143_20251123.gpml.gpml (WP143_r141705) with a 98.0% conversion rate.
Classified as: fatty acid degradation pathway; fatty acid metabolic pathway; lipid metabolism disorder; fatty acid beta degradation pathway

Complete fatty acid beta-oxidation pathway for saturated and unsaturated fatty acids in Gadus morhua. This pathway was inferred from Homo sapiens pathway Hs_Fatty_acid_beta-oxidation_WP143_20251123.Proteins on this pathway were identified in Gadus morhua using data from FairdomHub repository: 10.15490/fairdomhub.1.study.753.2.

Linked pathways: TCA cycle
Diagram labels: Unsaturated fatty acids; Saturated fatty acids
Notes on components:
- Crotonyl-CoA: See https://www.rhea-db.org/rhea/26558
Literature for components:
- acads: PMID 32891021
- gcdhb: PMID 32891021
- dldh: PMID 32891021
- tpi1b: PMID 32891021
- echs1: PMID 28183064, 32891021
References:
- Yadetie F et al. (2017) Quantitative proteomics analysis reveals perturbation of lipid metabolic pathways in the liver of Atlantic cod (Gadus morhua) treated with PCB 153. Aquat Toxicol. PMID 28183064
- Reichmann H et al. (1988) Enzymes of fatty acid beta-oxidation in developing brain. J Neurochem. PMID 2899130
- Dale K et al. (2020) Proteomics and lipidomics analyses reveal modulation of lipid metabolism by perfluoroalkyl substances in liver of Atlantic cod (Gadus morhua). Aquat Toxicol. PMID 32891021